Drug: Pyrrobutamine (BAN)
KEGG drug D07403

Properties:
- Formula: C20H22ClN
- Exact mass: 311.1441
- Mol weight: 311.85

Efficacy:
- Antiallergic

Targets:
- HRH1

Pathways of the targets:
- Neuroactive ligand-receptor interaction (hsa04080)
- Inflammatory mediator regulation of TRP channels (hsa04750)

Classification:
- Anatomical Therapeutic Chemical (ATC) classification > R RESPIRATORY SYSTEM > R06 ANTIHISTAMINES FOR SYSTEMIC USE > R06A ANTIHISTAMINES FOR SYSTEMIC USE > R06AX Other antihistamines for systemic use > R06AX08 Pyrrobutamine
- Target-based classification of drugs > G Protein-coupled receptors > Rhodopsin family > Histamine > HRH1

Comment:
- ATC code: R06AX08

Cross-references:
- CAS: 91-82-7
- PubChem: 51091739
- LigandBox: D07403
- NIKKAJI: J4.644B
